Alanine, aspartate and glutamate metabolism in Thermotoga maritima MSB8
Subsystem of Published model T_Maritima, a genome-scale metabolic model of Thermotoga maritima MSB8. It holds 1 reaction and 1 gene.
The model file names no subsystems; reactions are grouped by the subsystem or pathway that their identifiers have in BiGG, VMH, KEGG or MetaCyc, so a group may be only a fragment of its pathway.

reaction | equation | compartment | EC | gene rule | PMID
serine-pyruvate aminotransferase | Pyruvate + L-Serine <=> L-Alanine + Hydroxypyruvate | cytoplasm | 2.6.1.51 | TM_1400 | -